EC 4.2.1.34: (S)-2-methylmalate dehydratase (BRENDA)
Reaction: (S)-2-methylmalate = 2-methylfumarate + H2O
Class: Lyases > Carbon-oxygen lyases > Hydro-lyases
Synonyms: Mesaconate hydratase, Hydratase, mesaconate, Dehydratase, citramalate, (+)-Citramalic hydro-lyase, Mesaconase, mesaconate, Mesaconase, FumA, FumD, Bxe_A3136, fumarase/mesaconase, mesaconase/fumarase, fumarase A
BRENDA pathways: citric acid cycle; glutamate and glutamine metabolism; methylaspartate cycle
KEGG pathways: Biosynthesis of secondary metabolites; C5-Branched dibasic acid metabolism; Glyoxylate and dicarboxylate metabolism; Microbial metabolism in diverse environments; Pyruvate metabolism
MetaCyc pathways: (S)-lactate fermentation to propanoate, acetate and hydrogen; L-glutamate degradation VI (to pyruvate); TCA cycle I (prokaryotic); TCA cycle II (plants and fungi); TCA cycle III (animals); TCA cycle IV (2-oxoglutarate decarboxylase); TCA cycle V (2-oxoglutarate synthase); TCA cycle VI (Helicobacter); TCA cycle VII (acetate-producers); TCA cycle VIII (Chlamydia); anaerobic energy metabolism (invertebrates, mitochondrial); incomplete reductive TCA cycle; methylaspartate cycle; mixed acid fermentation; partial TCA cycle (obligate autotrophs); pyruvate fermentation to propanoate I; reductive TCA cycle I; reductive TCA cycle II; superpathway of glyoxylate cycle and fatty acid degradation

Protein:
- Clostridium tetanomorphum, Aerobic bacterium, Clostridium sp., Rhodospirillum rubrum, Rhodospirillum rubrum 1R, Escherichia coli ATCC 700728 / O157:H7 [Blair 1966, Wang 1969a, Suzuki 1977, Wang 1964, Wang 1969b, Kato 1997, Berg 2009, Kronen 2015b]
- IAM 1133; Raoultella planticola, Raoultella planticola IAM 1133 [Kato 1997]
- YG-0504; Citrobacter freundii, Citrobacter freundii YG-0504 [Kato 1997]
- YG-0601; Morganella morganii, Morganella morganii YG-0601 [Kato 1997]
- YG1002; Citrobacter amalonaticus, Citrobacter amalonaticus YG1002 [Kato 1997]
- Bxe_A3136 (Q141Z6); Paraburkholderia xenovorans, Paraburkholderia xenovorans DSMZ 17367 / LB400 [Kronen 2015a]
- fumA (P0AC33), fumB (P14407); Escherichia coli, Escherichia coli W3110 / K-12 [Kronen 2015b]

Natural substrates and products:
- constitutive enzyme, the enzyme may play a role in the interconversion between S-malate and fumarate in addition to that between S-citramalate and mesaconate; Aerobic bacterium [Suzuki 1977]
- key enzyme of the mesaconate pathway of (S)-glutamate fermentation; Clostridium sp. [Kato 1997]
- mesaconate + H2O -> (S)-citramalate (mesaconase activity of class I fumarase contributes to mesaconate utilization by Burkholderia xenovorans. Mesaconate is metabolized through its hydration to (S)-citramalate. The first reaction of the pathway, the mesaconate hydratase (mesaconase) reaction, is catalyzed by a class I fumarase. The latter compound is then metabolized to acetyl-CoA and pyruvate with the participation of two enzymes of the itaconate degradation pathway, a promiscuous itaconate-CoA transferase able to activate (S)-citramalate in addition to itaconate and (S)-citramalyl-CoA lyase); Paraburkholderia xenovorans, Paraburkholderia xenovorans DSMZ 17367 / LB400 [Kronen 2015a]
- mesaconate + H2O <=> (S)-citramalate; Escherichia coli, Escherichia coli ATCC 700728 / O157:H7 [Kronen 2015b]

Substrates and products:
- (2S,3S)-tartrate -> oxaloacetate + H2O; Escherichia coli, Escherichia coli ATCC 700728 / O157:H7, Escherichia coli W3110 / K-12 [Kronen 2015b]
- (L)-citramalate -> mesaconate + H2O; Clostridium tetanomorphum, Aerobic bacterium [Blair 1966, Wang 1969a, Suzuki 1977, Wang 1964]
- (L)-citramalate <=> mesaconate + H2O (enzyme is specific to (L)-citramalate, the rate of dehydration of (D)-citramalate is below 10% of that for the (L) isomer); Rhodospirillum rubrum, Rhodospirillum rubrum 1R [Berg 2009]
- (S)-citramalate <=> mesaconate + H2O; Paraburkholderia xenovorans, Paraburkholderia xenovorans DSMZ 17367 / LB400, Escherichia coli, Escherichia coli W3110 / K-12 [Kronen 2015a, Kronen 2015b]
- (S)-citramalate <=> mesaconate + H2O (the catalytic efficiency of FumA with (S)-citramalate/mesaconate is about 4% of that with fumarate or (S)-malate); Escherichia coli, Escherichia coli W3110 / K-12 [Kronen 2015b]
- (S)-malate -> fumarate + H2O; Clostridium tetanomorphum, Aerobic bacterium [Wang 1969a, Suzuki 1977, Wang 1964]
- (S)-malate <=> fumarate + H2O; Paraburkholderia xenovorans, Paraburkholderia xenovorans DSMZ 17367 / LB400, Escherichia coli, Escherichia coli ATCC 700728 / O157:H7, Escherichia coli W3110 / K-12 [Kronen 2015a, Kronen 2015b]
- (S)-malate <=> fumarate + H2O (the catalytic efficiency of FumA with (S)-citramalate/mesaconate is about 4% of that with fumarate or (S)-malate); Escherichia coli, Escherichia coli W3110 / K-12 [Kronen 2015b]
- Citramalate + H2O -> Mesaconate; Aerobic bacterium, Clostridium tetanomorphum, Clostridium sp., Morganella morganii, Raoultella planticola, Citrobacter amalonaticus, Citrobacter amalonaticus YG-1002, Citrobacter amalonaticus YG1002, Morganella morganii NCIMB 232, Raoultella planticola IAM 1133, Morganella morganii NCIMB 9525, Morganella morganii YG-0601, Morganella morganii NCIMB 10466 [Suzuki 1977, Wang 1964, Wang 1969b, Kato 1997]
- Citramalate + H2O -> Mesaconate ((+)-citramalate); Clostridium tetanomorphum [Blair 1966]
- Citramalate + H2O -> Mesaconate (L-citramalate); Clostridium tetanomorphum [Wang 1969a]
- fumarate + H2O -> L-malate; Clostridium tetanomorphum, Aerobic bacterium [Wang 1969a, Suzuki 1977, Wang 1964]
- fumarate + H2O <=> (S)-malate; Paraburkholderia xenovorans, Paraburkholderia xenovorans DSMZ 17367 / LB400 [Kronen 2015a]
- fumarate + H2O <=> (S)-malate (heterologously produced FumD is a promiscuous mesaconase/fumarase with a 2- to 3-fold preference for mesaconate over fumarate); Escherichia coli, Escherichia coli ATCC 700728 / O157:H7 [Kronen 2015b]
- fumarate + H2O <=> (S)-malate (heterologously produced FumD is a promiscuous mesaconase/fumarase with a 2- to 3fold preference for mesaconate over fumarate); Escherichia coli, Escherichia coli W3110 / K-12 [Kronen 2015b]
- fumarate + H2O <=> (S)-malate (the catalytic efficiency of FumA with (S)-citramalate/mesaconate is about 4% of that with fumarate or (S)-malate); Escherichia coli, Escherichia coli W3110 / K-12 [Kronen 2015b]
- mesaconate + H2O <=> (S)-citramalate; Paraburkholderia xenovorans, Paraburkholderia xenovorans DSMZ 17367 / LB400 [Kronen 2015a]
- mesaconate + H2O <=> (S)-citramalate (heterologously produced FumD is a promiscuous mesaconase/fumarase with a 2- to 3-fold preference for mesaconate over fumarate); Escherichia coli, Escherichia coli ATCC 700728 / O157:H7 [Kronen 2015b]
- mesaconate + H2O <=> (S)-citramalate (heterologously produced FumD is a promiscuous mesaconase/fumarase with a 2- to 3fold preference for mesaconate over fumarate); Escherichia coli, Escherichia coli W3110 / K-12 [Kronen 2015b]
- mesaconate + H2O <=> (S)-citramalate (the catalytic efficiency of FumA with (S)-citramalate/mesaconate is about 4% of that with fumarate or (S)-malate); Escherichia coli, Escherichia coli W3110 / K-12 [Kronen 2015b]
- mesaconate -> citramalate + H2O; Clostridium tetanomorphum, Aerobic bacterium [Wang 1969a, Suzuki 1977, Wang 1964]
- mesaconate -> citramalate + H2O (product: (+)-citramalate); Clostridium tetanomorphum [Blair 1966]

Metals and ions:
- Fe2+ (Km for ferrous ammonium sulfate: 0.004 mM); Clostridium tetanomorphum [Blair 1966]
- Fe2+ (activates); Clostridium tetanomorphum [Wang 1969a]
- Fe2+ (aerobic purification results in inactive protein, which can only partly be reactivated with Fe2+ and thiol); Escherichia coli [Kronen 2015b]
- Fe2+ (maximal activity at 0.2-0.9 mM); Clostridium tetanomorphum [Wang 1964]
- Fe2+ (required); Clostridium tetanomorphum [Blair 1966]
- Fe2+ (storage of the protein for 6 months leads to almost complete loss of its activity, which can be fully restored by the reactivation with Fe2+ and thiol); Paraburkholderia xenovorans [Kronen 2015a]

Activators (+):
- 2,3-dimercapto-1-propanol (about half as effective as L-Cys); Clostridium tetanomorphum [Wang 1964]
- 2-mercaptoethylamine (at pH 8.2-8.4 as effective as L-Cys); Clostridium tetanomorphum [Wang 1964]
- acetate (activity is higher in extracts of cells grown on acetate); Rhodospirillum rubrum [Berg 2009]
- D-Cys (at pH 8.2-8.4 as effective as L-Cys); Clostridium tetanomorphum [Wang 1964]
- DL-homocysteine (at pH 8.2-8.4 as effective as L-Cys); Clostridium tetanomorphum [Wang 1964]
- L-Cys (required. The optimal concentration of L-Cys is 0.5-2.0 mM); Clostridium tetanomorphum [Wang 1964]
- sulfhydryl compounds (required); Clostridium tetanomorphum [Blair 1966, Wang 1969a, Wang 1964]
- thiol (aerobic purification results in inactive protein, which can only partly be reactivated with Fe2+ and thiol); Escherichia coli [Kronen 2015b]
- thiol (storage of the protein for 6 months leads to almost complete loss of its activity, which can be fully restored by the reactivation with Fe2+ and thiol); Paraburkholderia xenovorans [Kronen 2015a]

Inhibitors (-):
- D-malate; Clostridium tetanomorphum [Wang 1964]
- D-malate (competitive with L-malate); Clostridium tetanomorphum [Wang 1969a]
- diphosphate; Clostridium tetanomorphum [Blair 1966]
- L-Tartrate; Clostridium tetanomorphum [Wang 1969a, Wang 1964]
- Mn2+; Clostridium tetanomorphum [Wang 1964]
- MnCl2; Clostridium tetanomorphum [Wang 1969a]
- PCMB (0.15 mM, complete inhibition. 80% protection by 5 mM S-citramalate); Aerobic bacterium [Suzuki 1977]
- phosphate; Clostridium tetanomorphum [Blair 1966]
- succinate; Clostridium tetanomorphum [Wang 1969a, Wang 1964]

KM:
- 0.03 mM for mesaconate (pH 8.0, 30°C); Paraburkholderia xenovorans [Kronen 2015a]
- 0.07 mM for mesaconate; Aerobic bacterium [Suzuki 1977]
- 0.094 mM for fumarate (pH 6.9, 37°C); Escherichia coli [Kronen 2015b]
- 0.1 mM for fumarate (pH 8.0, 30°C); Paraburkholderia xenovorans [Kronen 2015a]
- 0.1 mM for mesaconate (pH 6.9, 37°C); Escherichia coli [Kronen 2015b]
- 0.11 mM for fumarate; Aerobic bacterium [Suzuki 1977]
- 0.15 mM for mesaconate (pH 6.9, 37°C); Escherichia coli [Kronen 2015b]
- 0.2 mM for (S)-malate (pH 6.9, 37°C); Escherichia coli [Kronen 2015b]
- 0.21 mM for fumarate (pH 6.9, 37°C); Escherichia coli [Kronen 2015b]
- 0.22 mM for mesaconate (pH 6.9, 37°C); Escherichia coli [Kronen 2015b]
- 0.28 mM for (S)-malate (pH 8.0, 30°C); Paraburkholderia xenovorans [Kronen 2015a]
- 0.4 mM for (S)-malate (pH 6.9, 37°C); Escherichia coli [Kronen 2015b]
- 0.45 mM for S-citramalate; Aerobic bacterium [Suzuki 1977]
- 0.52 mM for (S)-citramalate (pH 8.0, 30°C); Paraburkholderia xenovorans [Kronen 2015a]
- 0.56 mM for S-malate; Aerobic bacterium [Suzuki 1977]
- 0.59 mM for mesaconate; Clostridium tetanomorphum [Wang 1969a, Wang 1964]
- 0.78 mM for (S)-malate (pH 6.9, 37°C); Escherichia coli [Kronen 2015b]
- 0.8 mM for (2S,3S)-tartrate (pH 6.9, 37°C); Escherichia coli [Kronen 2015b]
- 0.9 mM for fumarate (pH 6.9, 37°C); Escherichia coli [Kronen 2015b]
- 0.92 mM for (S)-citramalate (pH 6.9, 37°C); Escherichia coli [Kronen 2015b]
- 0.95 mM for fumarate; Clostridium tetanomorphum [Wang 1969a, Wang 1964]
- 1.04 mM for (S)-citramalate (pH 6.9, 37°C); Escherichia coli [Kronen 2015b]
- 1.08 mM for (S)-citramalate (pH 6.9, 37°C); Escherichia coli [Kronen 2015b]
- 2 mM for (2S,3S)-tartrate (pH 6.9, 37°C); Escherichia coli [Kronen 2015b]
- 2-4 mM for (+)-citramalate; Clostridium tetanomorphum [Blair 1966]
- 2.4 mM for L-citramalate; Clostridium tetanomorphum [Wang 1969a, Wang 1964]
- 2.6 mM for (2S,3S)-tartrate (pH 6.9, 37°C); Escherichia coli [Kronen 2015b]
- 6.7 mM for L-malate; Clostridium tetanomorphum [Wang 1969a, Wang 1964]

kcat/KM:
- 0.05 mM-1 s-1 for (2S,3S)-tartrate (pH 6.9, 37°C); Escherichia coli [Kronen 2015b]
- 0.635 mM-1 s-1 for (2S,3S)-tartrate (pH 6.9, 37°C); Escherichia coli [Kronen 2015b]
- 110 mM-1 s-1 for (S)-citramalate (pH 6.9, 37°C); Escherichia coli [Kronen 2015b]
- 131 mM-1 s-1 for (S)-citramalate (pH 8.0, 30°C); Paraburkholderia xenovorans [Kronen 2015a]
- 2.13 mM-1 s-1 for (2S,3S)-tartrate (pH 6.9, 37°C); Escherichia coli [Kronen 2015b]
- 2000 mM-1 s-1 for mesaconate (pH 6.9, 37°C); Escherichia coli [Kronen 2015b]
- 250 mM-1 s-1 for mesaconate (pH 6.9, 37°C); Escherichia coli [Kronen 2015b]
- 260 mM-1 s-1 for (S)-malate (pH 6.9, 37°C); Escherichia coli [Kronen 2015b]
- 2800 mM-1 s-1 for fumarate (pH 8.0, 30°C); Paraburkholderia xenovorans [Kronen 2015a]
- 3120 mM-1 s-1 for fumarate (pH 6.9, 37°C); Escherichia coli [Kronen 2015b]
- 35 mM-1 s-1 for (S)-citramalate (pH 6.9, 37°C); Escherichia coli [Kronen 2015b]
- 3600 mM-1 s-1 for mesaconate (pH 8.0, 30°C); Paraburkholderia xenovorans [Kronen 2015a]
- 370 mM-1 s-1 for (S)-malate (pH 6.9, 37°C); Escherichia coli [Kronen 2015b]
- 38 mM-1 s-1 for (S)-citramalate (pH 6.9, 37°C); Escherichia coli [Kronen 2015b]
- 398 mM-1 s-1 for (S)-malate (pH 8.0, 30°C); Paraburkholderia xenovorans [Kronen 2015a]
- 580 mM-1 s-1 for mesaconate (pH 6.9, 37°C); Escherichia coli [Kronen 2015b]
- 6600 mM-1 s-1 for fumarate (pH 6.9, 37°C); Escherichia coli [Kronen 2015b]
- 750 mM-1 s-1 for fumarate (pH 6.9, 37°C); Escherichia coli [Kronen 2015b]
- 870 mM-1 s-1 for (S)-malate (pH 6.9, 37°C); Escherichia coli [Kronen 2015b]

Specific activity:
- of component I and II; Clostridium tetanomorphum [Wang 1964]
- 24 µmol/min/mg; Clostridium tetanomorphum [Blair 1966]
- 7.1 µmol/min/mg; Aerobic bacterium [Suzuki 1977]

Function:
- metabolism (mesaconase activity of the promiscuous fumarase/mesaconase contributes to mesaconate utilization by Burkholderia xenovorans. Mesaconate is metabolized through its hydration to (S)-citramalate. The first reaction of the pathway, the mesaconate hydratase (mesaconase) reaction, is catalyzed by a class I fumarase. The latter compound is then metabolized to acetyl-CoA and pyruvate with the participation of two enzymes of the itaconate degradation pathway, a promiscuous itaconate-CoA transferase able to activate (S)-citramalate in addition to itaconate and (S)-citramalyl-CoA lyase); Paraburkholderia xenovorans [Kronen 2015a]
- metabolism (the enzyme participates in the methylaspartate pathway of glutamate fermentation as well as in the metabolism of various C5-dicarboxylic acids such as mesaconate or L-threo-beta-methylmalate. fumD is clustered with the key genes for two enzymes of the methylaspartate pathway of glutamate fermentation, glutamate mutase and methylaspartate ammonia lyase, converting glutamate to mesaconate); Escherichia coli [Kronen 2015b]
- physiological function (the enzyme (Bxe_A3136) is in fact a promiscuous fumarase/mesaconase. It has similar efficiencies (kcat/Km) for both fumarate and mesaconate hydration. This promiscuity is physiologically relevant, as it allows the growth of this bacterium on mesaconate as a sole carbon and energy source); Paraburkholderia xenovorans [Kronen 2015a]

Subunits:
- enzyme consists of 2 components, neither component alone possesses hydrolase activity, MW of component I: 46000 Da, gel filtration, MW of component I: 310000 Da, gel filtration, 8 * 37000, SDS-PAGE; Clostridium tetanomorphum [Wang 1964]
- the enzyme consists of two components: component I has MW 45000 and component II has MW 310000, determined by gel filtration. A combination of both components gives the active enzyme. At pH 7.5 or below component II partially dissociates into species with molecular weights of about 165000, 82000, and 37000. At pH 9.0 these species reassociate to form active component II of about the original MW. The observed species may represent a monomer, dimer, tetramer and octamer of a single subunit; Clostridium tetanomorphum [Wang 1969a]

Molecular weight:
- the enzyme consists of two components: component I has MW 45000 and component II has MW 310000, determined by gel filtration. A combination of both components gives the active enzyme. At pH 7.5 or below component II partially dissociates into species with molecular weights of about 165000, 82000, and 37000. At pH 9.0 these species reassociate to form active component II of about the original MW. The observed species may represent a monomer, dimer, tetramer and octamer of a single subunit; Clostridium tetanomorphum [Wang 1969a]
- 160000 Da (gel filtration); Aerobic bacterium [Suzuki 1977]
- 37000 Da (enzyme consists of 2 components, neither component alone possesses hydrolase activity, MW of component I: 46000 Da, gel filtration, MW of component I: 310000 Da, gel filtration, 8 * 37000, SDS-PAGE); Clostridium tetanomorphum [Wang 1964]
- 60000 Da (SDS-PAGE); Paraburkholderia xenovorans, Escherichia coli [Kronen 2015a, Kronen 2015b]
- 60105 Da (calculated from sequence); Escherichia coli [Kronen 2015b]

pH optimum:
- 6.5-7 (in presence of Cys); Clostridium tetanomorphum [Wang 1964]
- 6.9 (assay at); Escherichia coli [Kronen 2015b]
- 8 (assay at); Paraburkholderia xenovorans [Kronen 2015a]
- 8-8.5 (in presence of 2-mercaptoethanol); Clostridium tetanomorphum [Wang 1964]
- 8.2-8.5; Clostridium tetanomorphum [Blair 1966]
- 8.5 (with mesaconate as substrate); Aerobic bacterium [Suzuki 1977]
- 8.7 (with fumarate as substrate); Aerobic bacterium [Suzuki 1977]
- 9 (S-malate as substrate); Aerobic bacterium [Suzuki 1977]
- 9.1 (with S-citramalate as substrate); Aerobic bacterium [Suzuki 1977]

pH range:
- 5.7-7.7 (about 50% of maximal activity at pH 7.1 and at pH 9.3, in presence of Cys); Clostridium tetanomorphum [Wang 1964]
- 7.1-9.3 (about 50% of maximal activity at pH 7.1 and at pH 9.3, in presence of 2-mercaptoethanol); Clostridium tetanomorphum [Wang 1964]

Temperature optimum:
- 0.09437 °C (assay at); Escherichia coli [Kronen 2015b]
- 30 °C (assay); Paraburkholderia xenovorans [Kronen 2015a]
- 37 °C (assay at); Escherichia coli [Kronen 2015b]

pH stability:
- 7-11 (component I is stable); Clostridium tetanomorphum [Wang 1964]
- 7-8 (4°C, 48 h, about 20% loss of activity of component II); Clostridium tetanomorphum [Wang 1964]
- 7.5 (at pH 7.5 or below component II partially dissociates into species with molecular weights of about 165000 Da, 82000 Da, and 37000 Da. At pH 9.0 these species reassociate to form active component II of about the original MW. The observed species may represent a monomer, dimer, tetramer and octamer of a single subunit); Clostridium tetanomorphum [Wang 1969a]

Thermal stability:
- 37 °C (2 d, component II is stable in presence of mercaptoethanol, Fe2+, and component I); Clostridium tetanomorphum [Wang 1964]
- 55 °C (5 min, component II is stable in presence of mercaptoethanol and Fe2+); Clostridium tetanomorphum [Wang 1964]

Stability:
- freezing and thawing does not significantly decrease the activity of component I, 10-15% loss of activity of component II; Clostridium tetanomorphum [Wang 1964]

Storage:
- -10°C, pH 8.4, protein concentration above 1 mg/ml in 0.1 M Tris-HCl buffer, component I is stable for months; Clostridium tetanomorphum [Wang 1964]
- -196°C, activity of component II remains constant for at least 8 months; Clostridium tetanomorphum [Wang 1964]
- -20°C, in presence of 20% (NH4)2SO4 or 10% glycerol in air, about 80-90% can be reactivated even after several months; Aerobic bacterium [Suzuki 1977]
- 4°C, 70% loss of activity after 1 week under N2; Aerobic bacterium [Suzuki 1977]
- storage of the protein for 6 months leads to almost complete loss of its activity, which can be fully restored by the reactivation with Fe2+ and thiol; Paraburkholderia xenovorans [Kronen 2015a]

Oxidation stability:
- 4°C, 90% loss of activity after 24 h in air. Reactivation by Fe2+ and 2-mercaptoethanol; Aerobic bacterium [Suzuki 1977]
- aerobic purification results in inactive protein, which can only partly be reactivated with Fe2+ and thiol; Escherichia coli [Kronen 2015b]
- inactivation by exposure to oxygen, full activation by anaerobic incubation with a sulfhydryl compound for 1-2 hours at 37°C; Clostridium tetanomorphum [Blair 1966]
- inactivation by oxygen. Reactivation by incubating the two protein components with a reducing agent and Fe2+ in absence of oxygen. Mn2+ inhibits activation. Effect of temperature and pH on activation; Clostridium tetanomorphum [Wang 1969b]
- the enzyme is oxygen sensitive, and the aerobically measured activity of the (aerobically) purified protein is relatively low. The incubation of the enzyme with Fe2+ and thiol and following measurement of the activity under strictly anaerobic conditions leads to an 4fold increase in fumarate hydratase activity; Paraburkholderia xenovorans [Kronen 2015a]

Cloning:
- expression in Escherichia coli; Paraburkholderia xenovorans [Kronen 2015a]
- expression in Escherichia coli lysY; Escherichia coli [Kronen 2015b]

Purification:
- component I and II; Clostridium tetanomorphum [Blair 1966, Wang 1969a, Wang 1964]
- whole enzyme; Clostridium tetanomorphum [Blair 1966]

Names used:
- Bxe_A3136; Paraburkholderia xenovorans [Kronen 2015a]
- FumA; Escherichia coli [Kronen 2015b]
- fumarase A; Escherichia coli [Kronen 2015b]
- fumarase/mesaconase; Paraburkholderia xenovorans [Kronen 2015a]
- FumD; Escherichia coli [Kronen 2015b]
- Mesaconase; Rhodospirillum rubrum [Berg 2009]
- mesaconase/fumarase; Escherichia coli [Kronen 2015b]

References:
[Blair 1966] Blair, A.H.; Barker, H.A. Assay and purification of (+)-citramalate hydro-lyase components from Clostridium tetanomorphum (1966), J. Biol. Chem., 241, 400-408.
[Wang 1969a] Wang, C.C.; Barker, H.A. Purification and properties of L-citramalate hydrolyase (1969), J. Biol. Chem., 244, 2516-2526.
[Suzuki 1977] Suzuki, S.; Osumi, T.; Katsuki, H. Properties and metabolic role of mesaconate hydratase of an aerobic bacterium (1977), J. Biochem., 81, 1917-1925.
[Wang 1964] Wang, C.C.; Barker, H.A. L-Citramalate hydrolyase (1964), Methods Enzymol., 13, 331-344.
[Wang 1969b] Wang, C.C.; Barker, H.A. Activation of L-citramalate hydrolyase from Clostridium tetanomorphum (1969), J. Biol. Chem., 244, 2527-2538.
[Kato 1997] Kato, Y.; Asano, Y. 3-Methylaspartate ammonia-lyase as a marker enzyme of the mesaconate pathway for (S)-glutamate fermentation in Enterobacteriaceae (1997), Arch. Microbiol., 168, 457-463.
[Berg 2009] Berg, I.; Ivanovsky, R. Enzymes of the citramalate cycle in Rhodospirillum rubrum (2009), Mikrobiologiia, 78, 22-31.
[Kronen 2015a] Kronen, M.; Sasikaran, J.; Berg, I.A. Mesaconase activity of class I fumarase contributes to mesaconate utilization by Burkholderia xenovorans (2015), Appl. Environ. Microbiol., 81, 5632-5638 .
[Kronen 2015b] Kronen, M.; Berg, I.A. Mesaconase/Fumarase FumD in Escherichia coli O157 H7 and promiscuity of Escherichia coli class I fumarases FumA and FumB (2015), PLoS ONE, 10, e0145098 .